Activated NTRK3 signals through RAS

Organism: Homo sapiens
Source: Reactome R-HSA-9034864; GO: positive regulation of Ras protein signal transduction (GO:0046579)

Upon activation by NTF3 (NT-3), the receptor tyrosine kinase NTRK3 (TRKC) triggers RAS signaling through adaptor proteins SHC1 and GRB2 (Marsh and Palfrey 1996, Gunn-Moore et al. 1997, Yuen and Mobley 1999). ERK activation downstream of NTRK3 may increase cell motility through WAVE. The mechanism is not known (Gromnitza et al. 2018).
Evidence (PubMed): 29162704, 8752100, 10486198, 9078261

Part of: Signaling by NTRK3 (TRKC)

Steps in order:

Step 1. Activated NTRK3 binds SHC1
Inputs: NTF3:p-5Y-NTRK3 homodimer [plasma membrane] + SHC1 p46,p52 [cytosol]
Outputs: NTF3:p-5Y-NTRK3 homodimer:SHC1 [plasma membrane]
NTRK3, activated by NTF3 (NT-3), binds SHC1 isoforms p52 (SHC1-2) and p46 (SHC1-3), which function as activators of RAS signaling (Yuen and Mobley 1999).
Where:
  NTF3:p-5Y-NTRK3 homodimer = complex of NTF3 homodimer, 2 p-5Y-NTRK3
  NTF3 homodimer = complex of 2 NTF3
  p-5Y-NTRK3: with O4'-phospho-L-tyrosine at 516, O4'-phospho-L-tyrosine at 705, O4'-phospho-L-tyrosine at 709, O4'-phospho-L-tyrosine at 710, O4'-phospho-L-tyrosine at 834
  SHC1 p46,p52 = any of SHC1-3, SHC1-2
  NTF3:p-5Y-NTRK3 homodimer:SHC1 = complex of NTF3:p-5Y-NTRK3 homodimer, SHC1 p46,p52
Evidence (PubMed): 10486198
Follows, from another pathway: NTRK3 dimers trans-autophosphorylate (in NTF3 activates NTRK3 signaling)
Leads to: step 2

Step 2. NTRK3 phosphorylates SHC1
Inputs: NTF3:p-5Y-NTRK3 homodimer:SHC1 [plasma membrane] + ATP [cytosol]
Outputs: ADP [cytosol] + NTF3:p-5Y-NTRK3 homodimer:p-Y-SHC1 [plasma membrane]
Enzyme or catalyst: NTF3:p-5Y-NTRK3 homodimer:SHC1 [plasma membrane], protein tyrosine kinase activity (active unit: NTF3:p-5Y-NTRK3 homodimer) (EC 2.7.10.2)
NTRK3 (TRKC), activated by NTF3 (NT-3), phosphorylates the adaptor protein SHC1 on unknown tyrosine residue(s) (Gunn-Moore et al. 1997, Yuen and Mobley 1999).
Where:
  NTF3:p-5Y-NTRK3 homodimer:p-Y-SHC1 = complex of NTF3:p-5Y-NTRK3 homodimer, (p-Y317-SHC1-2,p-Y272-SHC1-3)
  (p-Y317-SHC1-2,p-Y272-SHC1-3) = any of p-Y272-SHC1-3, p-Y317-SHC1-2
  p-Y272-SHC1-3: with O4'-phospho-L-tyrosine at 272
  p-Y317-SHC1-2: with O4'-phospho-L-tyrosine at 317
Evidence (PubMed): 9078261, 10486198
Leads to: step 3

Step 3. NTRK3 binds GRB2:SOS1 through SHC1
Inputs: GRB2-1:SOS1 [cytosol] + NTF3:p-5Y-NTRK3 homodimer:p-Y-SHC1 [plasma membrane]
Outputs: NTF3:p-5Y-NTRK3 homodimer:p-Y-SHC1:GRB2:SOS1 [plasma membrane]
SHC1, phosphorylated by NTRK3 (TRKC), binds GRB2. Based on studies of NTRK1 (TRKA) and NTRK2 (TRKB2) and evidence that RAS signaling is activated downstream of NTRK3 (Gunn-Moore et al. 1997, Yuen and Mobley 1999), GRB2 is shown in complex with RAS guanine nucleotide exchange factor SOS1.
Where:
  GRB2-1:SOS1 = complex of GRB2-1, SOS1
  NTF3:p-5Y-NTRK3 homodimer:p-Y-SHC1:GRB2:SOS1 = complex of GRB2-1:SOS1, NTF3:p-5Y-NTRK3 homodimer:p-Y-SHC1
Evidence (PubMed): 9078261
Leads to: step 4

Step 4. NTRK3 activates RAS through SHC1
Inputs: p21 RAS:GDP [plasma membrane] + GTP [cytosol]
Outputs: GDP [cytosol] + p21 RAS:GTP [plasma membrane]
Activated by: NTF3:p-5Y-NTRK3 homodimer:p-Y-SHC1:GRB2:SOS1 [plasma membrane]
Stimulation of NTRK3 (TRKC) by recombinant human NTF3 (NT-3) increases the amount of GTP-bound RAS (Marsh and Palfrey 1996). Activation of RAS targets MAPK3 (ERK1) and MAPK1 (ERK2) was shown to depend on SHC1-mediated recruitment of GRB2 to activated NTRK3 (Gunn-Moore et al. 1997, Yuen and Mobley 1999).
Where:
  p21 RAS:GDP = complex of GDP, mature p21 RAS
  mature p21 RAS = any of S-Farn-Me-PalmS KRAS4A, S-Farn-Me PalmS NRAS, S-Farn-Me-2xPalmS HRAS, S-Farn-Me KRAS4B
  S-Farn-Me-PalmS KRAS4A: with S-farnesyl-L-cysteine methyl ester at 186, S-palmitoyl-L-cysteine at 180
  S-Farn-Me PalmS NRAS: with S-farnesyl-L-cysteine methyl ester at 186, S-palmitoyl-L-cysteine at 181
  S-Farn-Me-2xPalmS HRAS: with S-farnesyl-L-cysteine methyl ester at 186, S-palmitoyl-L-cysteine at 181, S-palmitoyl-L-cysteine at 184
  S-Farn-Me KRAS4B: with S-farnesyl-L-cysteine methyl ester at 185
  p21 RAS:GTP = complex of GTP, mature p21 RAS
Evidence (PubMed): 8752100, 10486198, 9078261

Genes (8): GRB2, HRAS, KRAS, NRAS, NTF3, NTRK3, SHC1, SOS1